Pathway figure: Signaling pathway of SFRP5
Paper: Obesity, Inflammation, and Lung Injury (OILI): The Good. Cheryl Wang. Mediators Inflamm. 2014;2014:978463. PMC4037577, F4

Caption: Signaling pathway of SFRP5, a decoy for WNT signaling pathway, which further activates β-catenin and then JNK. Activated JNK promotes proinflammatory cytokines TNFα, IL-6, and MCP-1. Under obese state, the production of SFRP5 was reduced and thus the decoying effect was weak, which is translated into the increased proinflammation and insulin resistance.
